Pathway figure: NOX4/TRPC6 pathway is important in podocyte calcium regulation and renal damage progression in diabetic kidney disease
Paper: A NOX4/TRPC6 Pathway in Podocyte Calcium Regulation and Renal Damage in Diabetic Kidney Disease. Daria V. Ilatovskaya, et al. J Am Soc Nephrol. 2018 Jul;29(7):1917-1927. PMC6050934, F7
Text mining of the figure suggests these Homo sapiens genes: ROS1, NOX4, TRPC6, AR
Text mining of the figure suggests these Mus musculus genes: ras, Ros1, Nox4, Trpc6, Ar, H1

Caption: NOX4/TRPC6 pathway is important in podocyte calcium regulation and renal damage progression in diabetic kidney disease. The hypothesis featured in this manuscript offers elevated AngII levels as one of the potential stimuli that could lead to activation of NOX4 in diabetic conditions. This would lead to an augmented production of H2O2, which in turn would activate TRPC6 channels and stimulate calcium influx into the cells, eventually leading to podocyte hypertrophy and apoptosis. An alternative hypothesis suggests that high glucose in DKD can by itself activate RAS and result in ROS production and oxidative stress, which results in increased TRPC6 expression. Both pathways would lead to increased calcium influx in the podocytes.
